Possible Homo sapiens genes, matched automatically to the figure's text: SYNCRIP, FLNB, MPC2, CALU, CTSO, CLU, TIMP2, VIM, PNP, PROA

Caption: Protein interaction network analysis of the up-regulated proteins in M. pneumoniae-treated A549 cells. Using protein interaction network analysis tool (STRING database), three networks of the associated proteins were found among the up-regulated proteins. These included the network for stress response proteins (red circle), signaling pathway associated proteins (blue circle), and cellular metabolic proteins (green circle). Different line colors represent the types of evidence for the association.
Paper: Global secretome characterization of A549 human alveolar epithelial carcinoma cells during Mycoplasma pneumoniae infection. Shuxian Li, et al. BMC Microbiol. 2014;14:27-27. PMC3922035, Figure 5
Pathway figure: Protein interaction network analysis of the up-regulated proteins in M
